TESK2 (Homo sapiens): relations recorded in Comparative Toxicogenomics Database
Pathway Commons computed the links between genes from records about chemicals. Many just mean that two genes share a chemical or a treatment in the cited papers.

TESK2 has its expression controlled by ESR2 [PMID 20404318].
TESK2 is affected by 17beta-estradiol [PMID 20404318, 31614463]; Arsenic [PMID 18414638]; CGP 52608 [PMID 28238834]; FR900359 [PMID 37730182]; Lactic Acid [PMID 30851411]; N(alpha)-methyl-L-tryptophan [PMID 31054353]; aflatoxin B1 [PMID 22100608]; alpha phellandrene [PMID 25075043]; benzo[a]pyrene [PMID 22316170, 27901495]; leflunomide [PMID 28988120]; paracetamol [PMID 21420995, 33387578]; rotenone [PMID 29955902]; sunitinib [PMID 31533062]; trichostatin A [PMID 28542535]; urethane [PMID 28818685].
TESK2 is in a complex with RORA.